Type: synthetic organic

Targets:
1. MAS1 [MAS1] (agonist, full agonist; pEC50 6.1-6.5; human; PMID 22003054)
2. MAS1 [Mas1] (agonist, full agonist; pEC50 5.8-6.8; rat; PMID 22003054)

Ligand: AR234960